A compound

Properties
* Formula: C24H26N2O16S
* Exact mass: 630.1003
* Mol weight: 630.53

Classification
* Phytochemical compounds > Amino acid related compounds > Betalains > Betacyanins

The compound described above: Prebetanin
KEGG compound C08567

Cross-references
* CAS: 13798-16-8
* PubChem: 10760
* KNApSAcK: C00001606
* NIKKAJI: J2.420.767F
